PHO transcriptional repressor complex, PHO variant
Organism: Drosophila melanogaster
Complex Portal accession: CPX-7941
Also called: Pho-Repressive Complex; PhoRC complex
Assembly: Heterodimer

Polycomb group protein complex which binds Polycomb Response Elements (PREs) in the promoters of specific genes, for example HOX genes, and represses transcription. Recruits additional proteins to form higher-order polycomb repressive complexes.

Properties: The Pho spacer as a novel interacting motif formed by two anti-parallel beta strands connected by a short beta hairpin that tightly binds to a hydrophobic cavity in the Sfmbt MBT (IPR004092) repeat region.

Gene Ontology: PcG protein complex (GO:0031519); sequence-specific DNA binding (GO:0043565); negative regulation of DNA-templated transcription (GO:0045892)

Components:
pho (Polycomb protein PHO, UniProt Q8ST83), 1 copy
Sfmbt (Polycomb protein Sfmbt, UniProt Q9VK33), 1 copy

PDB structures: 4c5e, 4c5g, 4c5h
Evidence: physical interaction evidence used in manual assertion (ECO:0000353); intact:EBI-3894170
References: PMID 24186981, PMID 16618800, PMID 28778878